Relations of Homo sapiens SLCO4A1-AS1 in Comparative Toxicogenomics Database, through Pathway Commons
This database curates links between chemicals and genes. Its gene-to-gene pairs are inferred by rule, often only because both genes are linked to the same chemical, so the cited papers may not show a direct effect.

SLCO4A1-AS1 has its expression controlled by NOG [PMID 27188386].
SLCO4A1-AS1 is affected by benzo[a]pyrene [PMID 27901495]; calcitriol [PMID 26485663]; dicrotophos [PMID 28302478]; dorsomorphin [PMID 27188386]; thimerosal [PMID 27188386]; valproic acid [PMID 29154799].